Candidate Homo sapiens genes, from OCR of the figure and alias matching: GPR162

Caption: Proposed cryptococcal O-glycans biosynthetic pathway in the Golgi. The top and bottom panels depict the O-glycan biosynthetic pathways in the Golgi of S. cerevisiae and C. neoformans, respectively. Steps for mannose and xylose phosphorylation are not included.
Paper: Unraveling the Novel Structure and Biosynthetic Pathway of O-Linked Glycans in the Golgi Apparatus of the Human Pathogenic Yeast Cryptococcus neoformans. Dong-Jik Lee, et al. J Biol Chem. 2015 Jan 16;290(3):1861-1873. PMC4340427, F8
Pathway figure: Proposed cryptococcal O-glycans biosynthetic pathway in the Golgi
